Remodeling of Macrophages in White Adipose Tissue under the Conditions of Obesity as well as Lipolysis
Remodeling of Macrophages in White Adipose Tissue under the Conditions of Obesity as well as Lipolysis. Xiaohui Tong, et al. Oxid Med Cell Longev. 2021;2021:9980877. PMC8423577, F3

Scheme of relevant adipocyte alterations interacted with ATM in response to lipolysis. Representation of apoptotic adipocytes surrounded by ATM in CLS in lipolysis, with the small black square enlarging alterations of adipocytes. The signaling pathways that link these components by activation (green arrows) or inhibition (red inhibitory lines) are also indicated. Light yellow bar indicates secretome of adipocytes, while light purple one indicates secretome of ATM. Briefly, ADRB3 activation mediated by the canonical cAMP/PKA/HSL axis as well as the JNK/NFκB/COX2 axis liberates various lipid metabolites like FFAs and PGE from adipocytes, which would trigger infiltration of lipolysis-associated ATM. In addition, ADRB3 signaling also leads to IL-6 production from adipocytes, through p38 activation stimulated by FFAs building up or downstream of the JNK/AP-1/SPHK1 signaling pathway. IL-6 could induce adipocyte remodeling by activation of the JAK/STAT3/SOCS3 signaling, further enhancing catabolism and liberation of lipids from adipocytes. Also, IL-6 is an important signal node for ATM accumulation. Bilaterally, ATM participate in affecting adipocyte lipolysis via secretion of different molecules. On the one hand, ATM-derived GDF3 can inhibit lipolysis via activation of ALK on cell surface of adipocytes and subsequent lipase inhibition. Additionally, AIM secreted from ATM leads to irregular and persistent lipolysis due to inhibition of PPARγ and reduction of FSP27 and PLIN levels. On the other hand, M2-like ATM inhibit adipocyte lipolysis by undefined mechanisms.

Candidate Homo sapiens genes, from OCR of the figure and alias matching: GDF3, SPHK1, MT-CO2, SOCS3, STAT3
Candidate Mus musculus genes, from OCR of the figure and alias matching: Gdf3, Sphk1, mt-Co2, Socs3, Stat3
